# LRRFIP1
Type: protein
Organism: Homo sapiens
Identifier: Q32MZ4
Protein name: Leucine-rich repeat flightless-interacting protein 1

Curated causal relations that act on it:
- SYK (Tyrosine-protein kinase SYK) up-regulates the activity of LRRFIP1 by phosphorylation.
  Evidence (PMID 19151749; Homo sapiens): However, this inhibitory activity TRIP can be reversed by the co-expression of Syk, which might inhibit the activity of cytoplasmic TRIP, sequester TRIP from important nucleolar targets or even counter TRIP 's inhibitory effects on TRAF and TNF signaling by regulating the activity of alternative components of the pathway. Syk induces phosphorylation of TRIP on tyrosine.